Pathway figure: Preferential activation of the NGF signaling pathway in shock-sensitive methamphetamine (METH) self-administering (SA) rats
Paper: Selective Activation of Striatal NGF-TrkA/p75NTR/MAPK Intracellular Signaling in Rats That Show Suppression of Methamphetamine Intake 30 Days following Drug Abstinence. Oscar V Torres, et al. Int J Neuropsychopharmacol. 2018 Mar;21(3):281-290. PMC5838829, F5
Automatic matches of the figure's words to Homo sapiens gene names (unchecked): NGFR, NTRK2, BDNF, BDNF-AS, GRIN1, GRIN2A, GRIN2B, GRIN2C, GRIN2D, GRIN3A, GRIN3B, NGF, NTRK1, EPHB2, MAPK1, MAPK3, RPS6KA5, CREBBP, EIF4E, OPN1LW, PAG1, PCBP4

Caption: Preferential activation of the NGF signaling pathway in shock-sensitive methamphetamine (METH) self-administering (SA) rats. The figure indicates that METH SA is accompanied by increased signaling in excitatory synapses in all rats. Yet contingent footshocks led to the identification of 2 METH SA phenotypes: rats that continued to press an active lever to receive METH (shock-resistant, SR) and those that reduced their lever pressing, thereby reducing their METH intake (shock-sensitive, SS). Both sets of rats showed increased BDNF, whereas rats that reduce their lever pressing exhibited increased mature nerve growth factor (NGF) levels and greater abundance of phopshorylated TrkA, a receptor for NGF. Importantly, the levels of P75NTR, another NGF receptor, were also increased only in the genetically prone shock-sensitive rats. In addition, several phospho-proteins that participate in the NGF/RAF/ERK/MSK cascade were activated only in the shock-sensitive rats. Moreover, the shock-sensitive rats showed increased CREB phosphorylation in the dorsal striatum. Phosphorylated CREB is known to recruit the histone acetyl-transferase, CREB binding protein (CBP), an event that leads to increased H3 histone acetylation, as observed in the shock-sensitive rats. These series of molecular events could have led to increased GABAergic tone in the dorsal striatum and subsequent suppression of METH SA in the shock-sensitive animals. Therefore, the development of molecules that can specifically activate this striatal NGF-mediated phosphorylation cascade may be of therapeutic benefit to METH-addicted individuals.
